MNXR131898: maltose-6'-phosphate glucosidase

Reaction: alpha-D-glucose 6-phosphate (MNXM1105855) + D-sorbitol (MNXM736685) = Maltitol 6-phosphate (MNXM168282) + H2O (WATER)
Not balanced or not checked.
EC numbers: 3.2.1.122 (maltose-6'-phosphate glucosidase)

The same reaction in each source database:
- SABIO-RK 13267: H2O + Maltitol 6-phosphate = alpha-D-Glucose 6-phosphate + D-Sorbitol
